Curated chemical-gene interactions, Comparative Toxicogenomics Database
Organism: Homo sapiens

The compound results in increased expression of mRNA:
- NRF1, TFF1 (PMID 33352482)
- AR (PMID 21310686)

The compound affects the expression of mRNA:
- CASP3, GPX1 (PMID 22880100)

The compound binds to protein modified form:
- APP (PMID 31939705)

Interactions in context:
- the compound binds to and results in increased activity of AHR protein (PMID 23436777)
- [cyprodinil co-treated with mepanipyrim co-treated with the compound] promotes the reaction [[APP gene mutant form results in increased expression of APP protein modified form] which results in increased expression of AIF1 protein] (PMID 31939705)
- [APP gene mutant form results in increased expression of APP protein modified form] which results in increased susceptibility to the compound (PMID 31939705, 31939705)
- APP protein modified form results in increased susceptibility to [cyprodinil co-treated with mepanipyrim co-treated with the compound] (PMID 31939705)
- [cyprodinil co-treated with mepanipyrim co-treated with the compound] promotes the reaction [[APP gene mutant form results in increased expression of APP protein modified form] which results in increased expression of GFAP protein] (PMID 31939705, 31939705)
- [cyprodinil co-treated with mepanipyrim co-treated with the compound] promotes the reaction [[APP gene mutant form results in increased expression of APP protein modified form] which results in increased expression of IL1B protein] (PMID 31939705, 31939705)
- [cyprodinil co-treated with mepanipyrim co-treated with the compound] promotes the reaction [[APP gene mutant form results in increased expression of APP protein modified form] which results in increased expression of IL6 protein] (PMID 31939705, 31939705)
- the compound inhibits the reaction [Dihydrotestosterone results in increased expression of AR mRNA] (PMID 21310686)
- [the compound co-treated with cyprodinil co-treated with fludioxonil] results in increased expression of CASP3 mRNA (PMID 22880100)
- [N-(2,3-dichloro-4-hydroxyphenyl)-1-methylcyclohexanecarboxamide co-treated with the compound co-treated with Fenitrothion co-treated with triadimefon co-treated with quinoxyfen co-treated with penconazole] results in increased expression of CYP3A4 mRNA (PMID 25028461)
- [the compound co-treated with cyprodinil co-treated with fludioxonil] results in increased expression of GPX1 mRNA (PMID 22880100)
- [N-(2,3-dichloro-4-hydroxyphenyl)-1-methylcyclohexanecarboxamide co-treated with the compound co-treated with Fenitrothion co-treated with triadimefon co-treated with quinoxyfen co-treated with penconazole] results in increased activity of NR1I2 protein (PMID 25028461)

Effects on cell and tissue processes:
- [cyprodinil co-treated with mepanipyrim co-treated with the compound] promotes the reaction [[APP gene mutant form results in increased expression of APP protein modified form] which results in increased negative regulation of cell population proliferation], in CA3 Region, Hippocampal, Microglia (PMID 31939705)
- [APP protein modified form results in increased susceptibility to [cyprodinil co-treated with mepanipyrim co-treated with the compound]] which results in increased positive regulation of amyloid fibril formation, in Cell-Free System (PMID 31939705)
- [cyprodinil co-treated with mepanipyrim co-treated with the compound] promotes the reaction [[APP gene mutant form results in increased expression of APP protein modified form] which results in increased positive regulation of amyloid fibril formation], in Neocortex (PMID 31939705)
- [cyprodinil co-treated with mepanipyrim co-treated with the compound] promotes the reaction [[APP gene mutant form results in increased expression of APP protein modified form] which results in increased positive regulation of amyloid fibril formation], in CA1 Region, Hippocampal (PMID 31939705)
- [cyprodinil co-treated with mepanipyrim co-treated with the compound] results in increased positive regulation of amyloid fibril formation, in Cell-Free System (PMID 31939705)
- [APP gene mutant form results in increased expression of APP protein modified form] inhibits the reaction [[cyprodinil co-treated with mepanipyrim co-treated with the compound] results in increased positive regulation of cell population proliferation], in CA3 Region, Hippocampal, Neurons (PMID 31939705)
- [cyprodinil co-treated with mepanipyrim co-treated with the compound] promotes the reaction [[APP gene mutant form results in increased expression of APP protein modified form] which results in increased positive regulation of cell size], in Dentate Gyrus, Astrocytes (PMID 31939705)
- [cyprodinil co-treated with mepanipyrim co-treated with the compound] promotes the reaction [[APP gene mutant form results in increased expression of APP protein modified form] which results in increased positive regulation of cell size], in CA1 Region, Hippocampal, Astrocytes (PMID 31939705)
- [cyprodinil co-treated with mepanipyrim co-treated with the compound] promotes the reaction [[APP gene mutant form results in increased expression of APP protein modified form] which results in increased positive regulation of microglial cell activation], in Dentate Gyrus, Microglia (PMID 31939705)
- [cyprodinil co-treated with mepanipyrim co-treated with the compound] promotes the reaction [[APP gene mutant form results in increased expression of APP protein modified form] which results in increased positive regulation of microglial cell activation], in CA2 Region, Hippocampal, Microglia (PMID 31939705)
- [cyprodinil co-treated with mepanipyrim co-treated with the compound] promotes the reaction [[APP gene mutant form results in increased expression of APP protein modified form] which results in increased positive regulation of microglial cell activation], in CA3 Region, Hippocampal, Microglia (PMID 31939705)

Compound: pyrimethanil (MeSH C108337)
